Organism: Homo sapiens
Source: miRTarBase
Content: experimentally tested microRNA to target interactions; genes are those of the organism named

Repressed targets with strong evidence (5):
- NR3C2 (nuclear receptor subfamily 3 group C member 2): Luciferase reporter assay, qRT-PCR, Western blot (site GAAAAAAAAAUUCCAUGCACUC, AAACUAACAAUAUGAUUGCACUA); Luciferase reporter assay, qRT-PCR, Western blotting (site UUGCACU); Luciferase reporter assay, qRT-PCR, Western blotting (site AACUAACAAUAUGAUUGCACUA); PMID 27197190, 33063403, 33542733
- BCL2L11 (BCL2 like 11): Luciferase reporter assay, Western blot (site UU----------UUGCACU, UU----------UAGGAGU); PMID 27352910
- TP63 (tumor protein p63): qRT-PCR, Western blot (site UGAAAGAAAAUUGAGUUGCACUU); PMID 24398967
- PTEN (phosphatase and tensin homolog): Luciferase reporter assay (site UGGUUCACAUCCUACCCCUUUGCACUU, UGGAACUGUACGAUCCCCUAACGUGAC); PMID 26837847
- STAT3 (signal transducer and activator of transcription 3): Luciferase reporter assay, qRT-PCR, Western blotting; PMID 32170715

Tested and not found to be a functional target (1):
- DNMT1 (DNA methyltransferase 1): Luciferase reporter assay; PMID 20146264

Weak evidence from CLASH, PMID 23622248 (5):
- CNIH4 (cornichon family member 4)
- CNOT2 (CCR4-NOT transcription complex subunit 2)
- EGFR (epidermal growth factor receptor)
- OXA1L (OXA1L mitochondrial inner membrane insertase)
- R3HDM4 (R3H domain containing 4)

Weak evidence from HITS-CLIP, PMID 19536157 (15):
C3orf18 CDCA4 CHERP DTX4 FAM114A1 FKTN IFNLR1 IGF2R KBTBD6 KLRD1 MED8 MOCS2 RFXAP RNF125 TMTC1

Weak evidence from HITS-CLIP, PMID 21572407 (1):
THAP6

Weak evidence from HITS-CLIP, PMID 23313552 (6):
RUNDC1 BTG1 JARID2 CEMIP2 PRPF4 ZNF529

Weak evidence from HITS-CLIP, PMID 23824327 (68):
- ACP6 (acid phosphatase 6, lysophosphatidic)
- ADM2 (adrenomedullin 2)
- AGO3 (argonaute RISC catalytic component 3)
- ANKRD9 (ankyrin repeat domain 9)
- ARL17B (ARF like GTPase 17B)
- ATF7IP (activating transcription factor 7 interacting protein)
- BMERB1 (bMERB domain containing 1)
- C4orf36 (chromosome 4 open reading frame 36)
- CCR6 (C-C motif chemokine receptor 6)
- CDK4 (cyclin dependent kinase 4)
- CINP (cyclin dependent kinase 2 interacting protein)
- CYB5D1 (cytochrome b5 domain containing 1)
- CYP20A1 (cytochrome P450 family 20 subfamily A member 1)
- DUSP18 (dual specificity phosphatase 18)
- F2RL1 (F2R like trypsin receptor 1)
- FAM120AOS (family with sequence similarity 120 member A opposite strand)
- FAM217B (family with sequence similarity 217 member B)
- FIG4 (FIG4 phosphoinositide 5-phosphatase)
- FLYWCH2 (FLYWCH family member 2)
- GP2 (glycoprotein 2)
- GPR82 (G protein-coupled receptor 82)
- IL23R (interleukin 23 receptor)
- IRF1 (interferon regulatory factor 1)
- KDELR1 (KDEL endoplasmic reticulum protein retention receptor 1)
- LILRA2 (leukocyte immunoglobulin like receptor A2)
- MASTL (microtubule associated serine/threonine kinase like)
- MED18 (mediator complex subunit 18)
- MYH11 (myosin heavy chain 11)
- NAA50 (N-alpha-acetyltransferase 50, NatE catalytic subunit)
- NARS1 (asparaginyl-tRNA synthetase 1)
- NF2 (NF2, moesin-ezrin-radixin like (MERLIN) tumor suppressor)
- NFE2L1 (NFE2 like bZIP transcription factor 1)
- NIP7 (nucleolar pre-rRNA processing protein NIP7)
- NKAP (NFKB activating protein)
- NOM1 (nucleolar protein with MIF4G domain 1)
- ODF4 (outer dense fiber of sperm tails 4)
- OMD (osteomodulin)
- PDP2 (pyruvate dehydrogenase phosphatase catalytic subunit 2)
- PIGG (phosphatidylinositol glycan anchor biosynthesis class G (EMM blood group))
- PLA2G12A (phospholipase A2 group XIIA)
- PLEKHS1 (pleckstrin homology domain containing S1)
- POLR2D (RNA polymerase II subunit D)
- PRR23A (proline rich 23A)
- PSMB5 (proteasome 20S subunit beta 5)
- PTGR2 (prostaglandin reductase 2)
- RAB11FIP1 (RAB11 family interacting protein 1)
- RBM23 (RNA binding motif protein 23)
- RBM27 (RNA binding motif protein 27)
- RFC2 (replication factor C subunit 2)
- ROMO1 (reactive oxygen species modulator 1)
- RPS15A (ribosomal protein S15a)
- S1PR2 (sphingosine-1-phosphate receptor 2)
- SF3A1 (splicing factor 3a subunit 1)
- SLC31A1 (solute carrier family 31 member 1)
- SLC35E2B (solute carrier family 35 member E2B)
- SLC35E3 (solute carrier family 35 member E3)
- SLC38A9 (solute carrier family 38 member 9)
- SMTNL2 (smoothelin like 2)
- SNTB2 (syntrophin beta 2)
- SSTR2 (somatostatin receptor 2)
- TASL (TLR adaptor interacting with endolysosomal SLC15A4)
- TERF2 (telomeric repeat binding factor 2)
- TMCO1 (transmembrane and coiled-coil domains 1)
- USP32 (ubiquitin specific peptidase 32)
- WDR31 (WD repeat domain 31)
- XIAP (X-linked inhibitor of apoptosis)
- ZBTB8A (zinc finger and BTB domain containing 8A)
- ZNF431 (zinc finger protein 431)

Weak evidence from HITS-CLIP, PMID 27418678 (2):
- RNF149 (ring finger protein 149)
- POFUT4 (protein O-fucosyltransferase 4)

Weak evidence from PAR-CLIP, HITS-CLIP, PMID 21572407 (2):
ACSL4, POP7

Weak evidence from PAR-CLIP, PMID 20371350 (21):
DLC1, IGFBP5, DCUN1D3, CDK2AP2, ZNF107, CEP43, RO60, RACGAP1, SRSF2, ABCD2, ZBTB18, CCDC137, RNF11, ZNF678, KLHL21, KCNB1, MYLIP, NPTX1, HPRT1, PRRG4, ZBTB16

Weak evidence from PAR-CLIP, PMID 21572407 (73):
CHIC1, LIPA, DAD1, HOXD11, AKIRIN2, HOXA5, RAB34, HOXB3, MLEC, ZNF224, POGZ, MCC, TRPC3, CHEK2, IER3IP1, EGLN3, TRIM4, SUN2, DAPK1, SEC23B, ACBD5, SATB2, PPP6R3, MAVS, ZNF620,
BRWD1, SMOC1, PTPRG, GNPTAB, UBE2D2, DYNC1LI2, ENPP4, USP13, PRUNE2, JMY, BMP3, LCLAT1, CDC50A, ZIC5, TCF7L2, FBXO28, SAMD8, PURG, RDH11, PHAF1, CCT6A, ASB16, MB21D2, IPMK, ACVR1,
OTUD3, CBY1, TENT2, MSMO1, CFL2, CEP55, RPF2, SFTPA1, TSPAN3, VPS37A, DEPDC1, MBNL3, RLIM, RPS6KA5, WIPF2, WASL, PPP1R14C, ARHGAP12, ARHGEF26, CERCAM, RBM43, ENPP5, MFF

Weak evidence from PAR-CLIP, PMID 22012620 (27):
- CLEC12B (C-type lectin domain family 12 member B)
- HADHB (hydroxyacyl-CoA dehydrogenase trifunctional multienzyme complex subunit beta)
- RAG1 (recombination activating 1)
- PAFAH1B2 (platelet activating factor acetylhydrolase 1b catalytic subunit 2)
- PIGA (phosphatidylinositol glycan anchor biosynthesis class A)
- ADARB2 (adenosine deaminase RNA specific B2 (inactive))
- MBNL1 (muscleblind like splicing regulator 1)
- SLC12A7 (solute carrier family 12 member 7)
- DPYSL2 (dihydropyrimidinase like 2)
- CUL3 (cullin 3)
- ATMIN (ATM interactor)
- COX20 (cytochrome c oxidase assembly factor COX20)
- TGFBR2 (transforming growth factor beta receptor 2)
- CCND2 (cyclin D2)
- LDLR (low density lipoprotein receptor)
- KREMEN1 (kringle containing transmembrane protein 1)
- DSTYK (dual serine/threonine and tyrosine protein kinase)
- PEX13 (peroxisomal biogenesis factor 13)
- CLCN3 (Cl-/H+ antiporter 3)
- RFX7 (regulatory factor X7)
- RPRD2 (regulation of nuclear pre-mRNA domain containing 2)
- LEFTY1 (left-right determination factor 1)
- SALL3 (spalt like transcription factor 3)
- ERBIN (erbb2 interacting protein)
- TRIM71 (tripartite motif containing 71)
- HABP4 (hyaluronan binding protein 4)
- ATP6V1C1 (ATPase H+ transporting V1 subunit C1)

Weak evidence from PAR-CLIP, PMID 22100165 (5):
- WNK3 (WNK lysine deficient protein kinase 3)
- CDADC1 (cytidine and dCMP deaminase domain containing 1)
- CDK19 (cyclin dependent kinase 19)
- UQCRB (ubiquinol-cytochrome c reductase binding protein)
- PRNP (prion protein (Kanno blood group))

Weak evidence from PAR-CLIP, PMID 22291592 (2):
- NUS1 (NUS1 dehydrodolichyl diphosphate synthase subunit)
- SNX5 (sorting nexin 5)

Weak evidence from PAR-CLIP, PMID 23446348 (36):
PRKAA1, UBE2D3, ZNF711, SLC46A1, RAN, VPS37B, MSANTD4, CEP170, ZNF154, NCAPD2, POLR1B, ZNF317, RFT1, ZNF417, ATP6V0D1, ZNF354B, QKI, NIPA1, RRAGD, MTPN, CLIC4, PARP1, SMAD4, LZIC, UBN2,
NABP1, PHF12, NACC2, KLHL36, UBBP4, SPART, LMLN, RBM20, PPIG, CALM2, GRB10

Weak evidence from PAR-CLIP, PMID 23592263 (63):
ANKRD50, ARHGAP1, ATP6V1B2, BLCAP, BTBD3, BTF3L4, CAPRIN2, CCNA2, CNOT4, COX10, DICER1, DLG5, EDN1, ELL2, EOGT, FOXQ1, FZD6, G6PC1, GMFB, GPRC5A, HBP1, HSPA8, KCTD10, KIF13A, KLF6,
MAP3K9, MIGA2, MMGT1, MRPL52, NFIB, NKAPD1, OSBP, PDRG1, PDZD11, PNRC1, PPP6R1, PXK, RAB14, RAB5B, RPS27A, SECISBP2L, SERINC3, SIK1, SLC38A2, SNAPIN, SNTB1, SOX4, STX16, STX6, TAOK1,
THRA, TMOD3, TNFRSF10B, TNRC6A, TNRC6B, TPP1, UBB, YY1, ZBTB7B, ZFYVE26, ZFYVE9, ZNF24, ZNF800

Weak evidence from PAR-CLIP, PMID 24398324 (20):
CAMSAP2 CLIP1 ESR1 GALNT4 KIAA1191 MAP7 MAPK1 MAPRE3 MID1IP1 NRBF2 PLEKHF2 POC1B-GALNT4 PPP1R15B PTPN4 STARD13 TRIM37 TXNIP ZBTB4 ZMAT3 ZNF12

Weak evidence from PAR-CLIP, PMID 26701625 (8):
SEC16A CSNK2A1 DCBLD2 DDX6 FXR1 UBC EREG ZBTB7A

Weak evidence from PAR-CLIP, PMID 27292025 (16):
ATP6V0E1, TIMM50, GPR161, ARL6IP1, IFITM1, MAPKAPK5, QSOX1, SIGLEC9, GPR75, GRSF1, ABCG8, PRPF38A, SLC10A3, MREG, ORC1, ARSA

microRNA: hsa-miR-301b-3p
